MNXR182143: NarA

Reaction: nitrite + ubiquinone-9 + H2O = ubiquinol-9 + nitrate
Mass and charge balanced.
Compounds:
- nitrite (MNXM107; chebi:16301), NO2, charge -1, SMILES O=N[O-]
- ubiquinone-9 (MNXM1363635; chebi:18160), C54H82O4, charge 0, SMILES COC1=C(OC)C(=O)C(C/C=C(\C)CC/C=C(\C)CC/C=C(\C)CC/C=C(\C)CC/C=C(\C)CC/C=C(\C)CC/C=C(\C)CC/C=C(\C)CCC=C(C)C)=C(C)C1=O
- H2O (WATER; mnx:WATER), H2O, charge 0, SMILES [H]O[H]
- ubiquinol-9 (MNXM1094084; chebi:84424), C54H84O4, charge 0, SMILES COC1=C(O)C(C)=C(C/C=C(\C)CC/C=C(\C)CC/C=C(\C)CC/C=C(\C)CC/C=C(\C)CC/C=C(\C)CC/C=C(\C)CC/C=C(\C)CCC=C(C)C)C(O)=C1OC
- nitrate (MNXM732398; chebi:17632), NO3, charge -1, SMILES O=[N+]([O-])[O-]
EC numbers: 1.7.5.1 (nitrate reductase (quinone)); 1.7.99.4 (Transferred entry: 1.7.1.1, 1.7.1.2, 1.7.1.3, 1.7.5.1, 1.7.7.2 and 1.9.6.1)

The same reaction in each source database:
- ModelSEED rxn37046 (NarA; NarGHI; NarZ; RXN-11236.c.metaexp.CPD-9957_UBIQUINONE-9; dissimilatory nitrate reductase; nitrate reductase (quinone); nitrate reductase A; nitrate reductase Z; nitrite:quinone oxidoreductase; quinol-nitrate oxidoreductase; quinol/nitrate oxidoreductase; quinol:nitrate oxidoreductase): H+ + Nitrate + ubiquinol(9) = H2O + Nitrite + Ubiquinone-9
- ModelSEED rxn37455 (RXN0-6369.p.metaexp.CPD-9957_UBIQUINONE-9; NarA; NarGHI; NarZ; dissimilatory nitrate reductase; nitrate reductase (quinone); nitrate reductase A; nitrate reductase Z; nitrite:quinone oxidoreductase; quinol-nitrate oxidoreductase; quinol/nitrate oxidoreductase; quinol:nitrate oxidoreductase): H+ + Nitrate + ubiquinol(9) = H2O + Nitrite + Ubiquinone-9
